A mathematical model

486. LACTALDEHYDE-OXI-RXN: WATER + NAD + CPD-358 => NADH + 2 PROTON + D-LACTATE
487. LACTALDREDUCT-RXN: NADH + PROTON + LACTALD => NAD + PROPANE-1-2-DIOL
488. LCARNCOALIG-RXN: ATP + CARNITINE + CO-A => L-CARNITINYL-COA + AMP + PPI
489. LINOLENOYL-RXN: ATP + CO-A + LINOLENIC_ACID => AMP + PPI + LINOLENOYL-COA
490. LIPIDADISACCHARIDESYNTH-RXN: BISOHMYR-GLUCOSAMINYL-1P + OH-MYRISTOYL <=> UDP + PROTON + BISOHMYR-GLC
491. LIPIDXSYNTHESIS-RXN: WATER + OH-MYRISTOYL <=> BISOHMYR-GLUCOSAMINYL-1P + 2 PROTON + UMP
492. LPS_bm_tx: LPS => x_LPS
493. LPS_synth: 2 UDP-N-ACETYL-D-GLUCOSAMINE + 2 CMP-KDO + 6 PALMITATE + 3 ATP + 4 ADP-L-GLYCERO-D-MANNO-HEPTOSE + UDP-GALACTOSE + 3 UDP-GLUCOSE <=> 5 UDP + ACET + UMP + LPS + 2 CMP + 7 ADP
494. LTARTDEHYDRA-RXN: TARTRATE => WATER + OXALACETIC_ACID
495. LUMAZINESYN-RXN: AMINO-RIBOSYLAMINO-1H-3H-PYR-DIONE + DIHYDROXY-BUTANONE-P <=> DIMETHYL-D-RIBITYL-LUMAZINE + 2 WATER + PROTON + Pi
496. LXULRU5P-RXN: L-RIBULOSE-5-P <=> L-XYLULOSE-5-P
497. LYSDECARBOX-RXN: PROTON + LYS => CARBON-DIOXIDE + CADAVERINE
498. LYXK-RXN: ATP + L-XYLULOSE => PROTON + L-XYLULOSE-5-P + ADP
499. Leu_AA_bm_tx: LEU => x_LEU
500. Lys_AA_bm_tx: LYS => x_LYS
501. MALATE--COA-LIGASE-RXN: ATP + CO-A + MAL <=> Pi + CPD-208 + ADP
502. MALATE-DEH-RXN: NAD + MAL <=> NADH + PROTON + OXALACETIC_ACID
503. MALIC-NADP-RXN: NADP + MAL <=> PYRUVATE + CARBON-DIOXIDE + NADPH
504. MALSYN-RXN: WATER + ACETYL-COA + GLYOX => PROTON + CO-A + MAL
505. MALTACETYLTRAN-RXN: ACETYL-COA + ALPHA-MALTOSE => ACETYLMALTOSE + CO-A
506. MALTODEXGLUCOSID-RXN: WATER + Starch => ALPHA-GLUCOSE
507. MALTOSE-PHOSPHORYLASE-RXN: Pi + ALPHA-MALTOSE <=> CPD-448 + GLC
508. MALYL-COA-LYASE-RXN: CPD-208 <=> ACETYL-COA + GLYOX
509. MANDELATE-RACEMASE-RXN: CPD-122 <=> CPD-121
510. MANNONDEHYDRAT-RXN: D-MANNONATE <=> WATER + 2-DEHYDRO-3-DEOXY-D-GLUCONATE
511. MANNONOXIDOREDUCT-RXN: FRUCTURONATE + NADH + PROTON => D-MANNONATE + NAD
512. MANNPDEHYDROG-RXN: NAD + MANNITOL-1P <=> NADH + PROTON + FRUCTOSE-6P
513. MANNPGUANYLTRANGDP-RXN: GDP + PROTON + MANNOSE-1P => Pi + GDP-MANNOSE
514. MANNPISOM-RXN: MANNOSE-6P <=> FRUCTOSE-6P
515. MEPROPCOA-FAD-RXN: ISOBUTYRYL-COA + FAD + PROTON <=> FADH2 + METHACRYLYL-COA
516. MERCAPYSTRANS-RXN: 3-MERCAPTO-PYRUVATE + HCN => PYRUVATE + PROTON + HSCN
517. METHENYLTHFCYCLOHYDRO-RXN: 5-10-METHENYL-THF + WATER <=> 10-FORMYL-THF + PROTON
518. METHGLYSYN-RXN: DIHYDROXY-ACETONE-PHOSPHATE => Pi + METHYL-GLYOXAL
519. METHYLACETOACETYLCOATHIOL-RXN: CO-A + 2-METHYL-ACETO-ACETYL-COA <=> PROPIONYL-COA + ACETYL-COA
520. METHYLACYLYLCOA-HYDROXY-RXN: WATER + METHACRYLYL-COA => CPD-12173
521. METHYLENETHFDEHYDROG-NADP-RXN: NADP + METHYLENE-THF <=> 5-10-METHENYL-THF + NADPH
522. METHYLISOCITRATE-LYASE-RXN: CPD-618 <=> PYRUVATE + SUC
523. METHYLTHIOADENOSINE-NUCLEOSIDASE-RXN: 5-METHYLTHIOADENOSINE + WATER => CPD-560 + ADENINE
524. MUCONATE-CYCLOISOMERASE-RXN: PROTON + CIS-CIS-MUCONATE => CPD-741
525. MUCONOLACTONE-DELTA-ISOMERASE-RXN: CPD-741 <=> 3-OXOADIPATE-ENOL-LACTONE
526. MYO-INOSITOL-1-PHOSPHATE-SYNTHASE-RXN: GLC-6-P <=> 1-L-MYO-INOSITOL-1-P
527. MYO-INOSITOL-1OR-4-MONOPHOSPHATASE-RXN: WATER + 1-L-MYO-INOSITOL-1-P => MYO-INOSITOL + Pi
528. MeTHF_bm_tx: 5-METHYL-THF => x_MeTHF
529. Met_AA_bm_tx: MET => x_MET
530. Met_aa_mm_tx: x_MET => MET
531. Metyltioadenosine_bp_tx: CPD-560 => x_MTR
532. N-ACETYLGLUTPREDUCT-RXN: PROTON + NADPH + N-ACETYL-GLUTAMYL-P => NADP + Pi + CPD-469
533. N-ACETYLTRANSFER-RXN: GLT + ACETYL-COA => PROTON + ACETYL-GLU + CO-A
534. NACGLCTRANS-RXN: UDP-N-ACETYL-D-GLUCOSAMINE + C5 <=> C6 + UDP + PROTON
535. NAD-KIN-RXN: NAD + ATP => NADP + PROTON + ADP
536. NAD-SYNTH-GLN-RXN: WATER + ATP + GLN + DEAMIDO-NAD => GLT + AMP + NAD + PROTON + PPI
537. NAD-SYNTH-NH3-RXN: ATP + AMMONIUM + DEAMIDO-NAD => AMP + NAD + PROTON + PPI
538. NADH-DEHYDROGENASE-QUINONE-RXN: NADH + PROTON + CPD-3766 => MENADIOL + NAD
539. NADH_DH_meno: NADH + 4 PROTON + Menaquinones => NAD + Menaquinols + 3 PROTON_pumped
540. NADH_DH_ubi: NADH + 4 PROTON + Ubiquinones => NAD + Ubiquinols + 3 PROTON_pumped
541. NADH_bm_tx: NADH => x_NADH
542. NADPH-DEHYDROGENASE-FLAVIN-RXN: NADP + CPD-316 => RIBOFLAVIN + 2 PROTON + NADPH
543. NADPH_bm_tx: NADPH => x_NADPH
544. NADPYROPHOSPHAT-RXN: WATER + NAD => AMP + 2 PROTON + NICOTINAMIDE_NUCLEOTIDE
545. NADP_bm_tx: NADP => x_NADP
546. NAD_bm_tx: NAD => x_NAD
547. NAG1P-URIDYLTRANS-RXN: UTP + N-ACETYL-D-GLUCOSAMINE-1-P + PROTON <=> UDP-N-ACETYL-D-GLUCOSAMINE + PPI
548. NAPHTHOATE-SYN-RXN: PROTON + CPD-6972 <=> WATER + CPD-9925
549. NA_tx: x_NA+ => NA+
550. NICONUCADENYLYLTRAN-RXN: NICOTINATE_NUCLEOTIDE + ATP + PROTON => PPI + DEAMIDO-NAD
551. NICOTINAMID-RXN: WATER + NIACINAMIDE <=> NIACINE + AMMONIUM
552. NICOTINATEPRIBOSYLTRANS-RXN: PRPP + WATER + NIACINE + ATP => NICOTINATE_NUCLEOTIDE + Pi + PPI + ADP
553. NITRATE-REDUCTASE-CYTOCHROME-RXN: 2 Reduced-NapC-proteins + NITRATE + 2 PROTON => WATER + NITRITE + 2 Oxidized-NapC-proteins
554. NITRATE-REDUCTASE-NADH-RXN: NADH + NITRATE + PROTON => WATER + NAD + NITRITE
555. NITRITE-REDUCTASE-CYTOCHROME-RXN: NITRITE + 2 PROTON + Cytochromes-C-Reduced => Cytochromes-C-Oxidized + WATER + NITRIC-OXIDE
556. NITROGENASE-RXN: 16 WATER + 16 ATP + 8 Reduced-ferredoxins + NITROGEN-MOLECULE => 8 Oxidized-ferredoxins + 6 PROTON + 16 Pi + HYDROGEN-MOLECULE + 2 AMMONIUM + 16 ADP
557. NMNAMIDOHYDRO-RXN: WATER + NICOTINAMIDE_NUCLEOTIDE <=> NICOTINATE_NUCLEOTIDE + AMMONIUM
558. O-SUCCHOMOSERLYASE-RXN: CYS + O-SUCCINYL-L-HOMOSERINE <=> PROTON + L-CYSTATHIONINE + SUC
559. O-SUCCINYLBENZOATE-COA-LIG-RXN: ATP + CO-A + O-SUCCINYLBENZOATE => AMP + CPD-6972 + PPI
560. O-SUCCINYLBENZOATE-COA-SYN-RXN: CPD-9923 <=> WATER + O-SUCCINYLBENZOATE
561. O2_tx: x_O2 => OXYGEN-MOLECULE
562. OCTADECANAL-DECARBONYLASE-RXN: CPD-55 + PROTON + 2 NADPH + OXYGEN-MOLECULE <=> 2 NADP + HEPTADECANE-CPD + WATER + FORMATE
563. OHMETHYLBILANESYN-RXN: 4 PORPHOBILINOGEN + WATER <=> HYDROXYMETHYLBILANE + 4 AMMONIUM
564. OHMETPYRKIN-RXN: ATP + HMP <=> PROTON + AMINO-HYDROXYMETHYL-METHYL-PYR-P + ADP
565. ORNDECARBOX-RXN: PROTON + L-ORNITHINE <=> PUTRESCINE + CARBON-DIOXIDE
566. ORNITHINE-GLU-AMINOTRANSFORASE-RXN: 2-KETOGLUTARATE + L-ORNITHINE <=> GLT + L-GLUTAMATE_GAMMA-SEMIALDEHYDE
567. OROPRIBTRANS-RXN: PRPP + OROTATE => OROTIDINE-5-PHOSPHATE + PPI
568. OROTPDECARB-RXN: OROTIDINE-5-PHOSPHATE + PROTON <=> CARBON-DIOXIDE + UMP
569. OXALATE-COA-TRANSFERASE-RXN: OXALATE + SUC-COA <=> SUC + OXALYL-COA
570. OXALODECARB-RXN: PROTON + OXALACETIC_ACID => PYRUVATE + CARBON-DIOXIDE
571. OXALYL-COA-DECARBOXYLASE-RXN: PROTON + OXALYL-COA <=> FORMYL-COA + CARBON-DIOXIDE
572. OXAMATE-CARBAMOYLTRANSFERASE-RXN: Pi + CPD-389 => CARBAMOYL-P + OXAMATE
573. P-PANTOCYSDECARB-RXN: R-4-PHOSPHOPANTOTHENOYL-L-CYSTEINE + PROTON <=> CARBON-DIOXIDE + PANTETHEINE-P
574. P-PANTOCYSLIG-RXN: CYS + CTP + 4-P-PANTOTHENATE => R-4-PHOSPHOPANTOTHENOYL-L-CYSTEINE + PROTON + PPI + CMP
575. PABASYN-RXN: GLN + CHORISMATE <=> GLT + 4-AMINO-4-DEOXYCHORISMATE
576. PALMITOYL-COA-HYDROLASE-RXN: PALMITYL-COA + WATER => PALMITATE + PROTON + CO-A
577. PANTEPADENYLYLTRAN-RXN: ATP + PROTON + PANTETHEINE-P <=> PPI + DEPHOSPHO-COA
578. PANTOATE-BETA-ALANINE-LIG-RXN: L-PANTOATE + ATP + B-ALANINE => AMP + PROTON + PPI + PANTOTHENATE
579. PANTOTHENATE-KIN-RXN: ATP + PANTOTHENATE <=> PROTON + 4-P-PANTOTHENATE + ADP
580. PA_synth_NADPH: 2 PALMITATE + NADPH + DIHYDROXY-ACETONE-PHOSPHATE <=> NADP + PA
581. PDXJ-RXN: 1-AMINO-PROPAN-2-ONE-3-PHOSPHATE + DEOXYXYLULOSE-5P <=> 2 WATER + PROTON + Pi + PYRIDOXINE-5P
582. PEPCARBOX-RXN: HCO3 + PHOSPHO-ENOL-PYRUVATE => Pi + OXALACETIC_ACID
583. PEPCARBOXYKIN-RXN: ATP + OXALACETIC_ACID <=> CARBON-DIOXIDE + PHOSPHO-ENOL-PYRUVATE + ADP
584. PEPDEPHOS-RXN: PROTON + PHOSPHO-ENOL-PYRUVATE + ADP => PYRUVATE + ATP
585. PEPSYNTH-RXN: PYRUVATE + WATER + ATP => AMP + 2 PROTON + Pi + PHOSPHO-ENOL-PYRUVATE
586. PE_synth: PS <=> CARBON-DIOXIDE + PE
587. PGLUCONDEHYDRAT-RXN: CPD-2961 <=> WATER + 2-KETO-3-DEOXY-6-P-GLUCONATE
588. PGLYCDEHYDROG-RXN: NAD + G3P <=> NADH + PROTON + 3-P-HYDROXYPYRUVATE
589. PG_synth: WATER + CDPdag + GLYCEROL-3P <=> Pi + PG + CMP
590. PHEAMINOTRANS-RXN: GLT + PHENYL-PYRUVATE <=> 2-KETOGLUTARATE + PHE
591. PHENYLPYRUVATE-TAUTOMERASE-RXN: PHENYL-PYRUVATE <=> ENOL-PHENYLPYRUVATE
592. PHOSACETYLTRANS-RXN: Pi + ACETYL-COA <=> ACETYL-P + CO-A
593. PHOSGLYPHOS-RXN: ATP + G3P <=> DPG + ADP
594. PHOSMANMUT-RXN: MANNOSE-1P <=> MANNOSE-6P
595. PHOSNACMURPENTATRANS-RXN: C1 + CPD-9646 => C5 + UMP
596. PHOSPHO-DETHIO-RXN: WATER + DIETHYLTHIOPHOSPHATE <=> DIETHYLPHOSPHATE + HS
597. PHOSPHORIBULOKINASE-RXN: ATP + RIBULOSE-5P => PROTON + D-RIBULOSE-15-P2 + ADP
598. PMPOXI-RXN: WATER + PYRIDOXAMINE-5P + OXYGEN-MOLECULE => PYRIDOXAL_PHOSPHATE + HYDROGEN-PEROXIDE + AMMONIUM
599. PNKIN-RXN: ATP + PYRIDOXINE <=> PROTON + PYRIDOXINE-5P + ADP
600. PNPOXI-RXN: OXYGEN-MOLECULE + PYRIDOXINE-5P => PYRIDOXAL_PHOSPHATE + HYDROGEN-PEROXIDE
601. PORPHOBILSYNTH-RXN: 2 5-AMINO-LEVULINATE <=> PORPHOBILINOGEN + 2 WATER + PROTON
602. PPENTOMUT-RXN: RIBOSE-1P <=> RIBOSE-5P
603. PPGPPSYN-RXN: WATER + GUANOSINE-5DP-3DP => GDP + PROTON + PPI
604. PPPGPPHYDRO-RXN: GDP-TP + WATER => PROTON + Pi + GUANOSINE-5DP-3DP
605. PRAISOM-RXN: N-5-PHOSPHORIBOSYL-ANTHRANILATE <=> CARBOXYPHENYLAMINO-DEOXYRIBULOSE-P
606. PREPHENATEDEHYDRAT-RXN: PROTON + PREPHENATE <=> WATER + CARBON-DIOXIDE + PHENYL-PYRUVATE
607. PREPHENATEDEHYDROG-RXN: NAD + PREPHENATE <=> CARBON-DIOXIDE + NADH + P-HYDROXY-PHENYLPYRUVATE
608. PRIBFAICARPISOM-RXN: PHOSPHORIBOSYL-FORMIMINO-AICAR-P <=> PHOSPHORIBULOSYL-FORMIMINO-AICAR-P
609. PRODISULFREDUCT-A-RXN: Ox-Glutaredoxins + 2 GLUTATHIONE <=> OXIDIZED-GLUTATHIONE + Red-Glutaredoxins
610. PROPCOASYN-RXN: PROPIONYL-COA + ETF-Oxidized => ACRYLYL-COA + ETF-Reduced
611. PROPIONATE--COA-LIGASE-RXN: ATP + CO-A + PROPIONATE => AMP + PPI + PROPIONYL-COA
612. PROPIONATE-COA-TRANSFERASE-RXN: ACETYL-COA + PROPIONATE => ACET + PROPIONYL-COA
613. PROPKIN-RXN: PROPIONYL-P + ADP => ATP + PROPIONATE
614. PROTOHEMEFERROCHELAT-RXN: FE+2 + PROTOPORPHYRIN_IX <=> 2 PROTON + PROTOHEME
615. PROTOPORGENOXI-RXN: 3 HYDROGEN-PEROXIDE + PROTOPORPHYRIN_IX => PROTOPORPHYRINOGEN + 3 OXYGEN-MOLECULE
616. PRPPAMIDOTRANS-RXN: PRPP + WATER + GLN => GLT + 5-P-BETA-D-RIBOSYL-AMINE + PPI
617. PRPPSYN-RXN: ATP + RIBOSE-5P => AMP + PRPP + PROTON
618. PRTRANS-RXN: PRPP + ANTHRANILATE => PPI + N-5-PHOSPHORIBOSYL-ANTHRANILATE
619. PSERTRANSAM-RXN: GLT + 3-P-HYDROXYPYRUVATE => 2-KETOGLUTARATE + 3-P-SERINE
620. PSERTRANSAMPYR-RXN: GLT + 3OH-4P-OH-ALPHA-KETOBUTYRATE <=> 2-KETOGLUTARATE + 4-PHOSPHONOOXY-THREONINE
621. PSEUDOURIDINE-KINASE-RXN: ATP + CPD-497 <=> PSEUDOURIDINE-5-P + PROTON + ADP
622. PS_synth: CDPdag + SER <=> PS + CMP
623. PTAALT-RXN: Pi + PROPIONYL-COA <=> CO-A + PROPIONYL-P
624. PYFLAVOXRE-RXN: PYRUVATE + PROTON + Oxidized-flavodoxins + CO-A => CARBON-DIOXIDE + Reduced-flavodoxins + ACETYL-COA
625. PYRAMKIN-RXN: ATP + PYRIDOXAMINE <=> PROTON + PYRIDOXAMINE-5P + ADP
626. PYRIDOXKIN-RXN: PYRIDOXAL + ATP => PYRIDOXAL_PHOSPHATE + PROTON + ADP
627. PYRIMSYN1-RXN: 5-PHOSPHORIBOSYL-5-AMINOIMIDAZOLE + S-ADENOSYLMETHIONINE => CARBON-MONOXIDE + 3 PROTON + CH33ADO + FORMATE + MET + AMINO-HYDROXYMETHYL-METHYL-PYR-P
628. PYRIMSYN3-RXN: ATP + AMINO-HYDROXYMETHYL-METHYL-PYR-P <=> AMINO-HYDROXYMETHYL-METHYLPYRIMIDINE-PP + ADP
629. PYRNUTRANSHYDROGEN-RXN: NAD + NADPH => NADP + NADH
630. PYRROLINECARBDEHYDROG-RXN: 2 WATER + NAD + L-DELTA1-PYRROLINE_5-CARBOXYLATE => GLT + NADH + PROTON
631. PYRROLINECARBREDUCT-RXN-(NAD): NADH + 2 PROTON + L-DELTA1-PYRROLINE_5-CARBOXYLATE => NAD + PRO
632. PYRROLINECARBREDUCT-RXN-(NADP): 2 PROTON + NADPH + L-DELTA1-PYRROLINE_5-CARBOXYLATE => NADP + PRO
633. PYRUFLAVREDUCT-RXN: PYRUVATE + 2 Oxidized-ferredoxins + CO-A <=> CARBON-DIOXIDE + PROTON + ACETYL-COA + 2 Reduced-ferredoxins
634. PYRUVDEH-RXN: PYRUVATE + NAD + CO-A => CARBON-DIOXIDE + NADH + ACETYL-COA
635. PYRUVFORMLY-RXN: PYRUVATE + CO-A => FORMATE + ACETYL-COA
636. Palmitate_bm_tx: PALMITATE => x_Palmitate
637. Pep_synth: 2 UDP-N-ACETYL-D-GLUCOSAMINE + 3 L-ALPHA-ALANINE + 5 ATP + NADPH + MESO-DIAMINOPIMELATE + D-GLT + PHOSPHO-ENOL-PYRUVATE + UNDECAPRENYL-DIPHOSPHATE <=> NADP + UDP + 7 Pi + UMP + Peptidoglycan + 5 ADP
638. Peptidoglycan_bm_tx: Peptidoglycan => x_Peptidoglycan
639. Phe_AA_bm_tx: PHE => x_PHE
640. Phosphatidate_bm_tx: PA => x_PA
641. Phosphatidylethanolamine_bm_tx: PE => x_PE
642. Phosphatidylglycerol_bm_tx: PG => x_PG
643. Phosphatidylserin_bm_tx: PS => x_PS
644. Pi_tx: x_Pi => Pi
645. Pro_AA_bm_tx: PRO => x_PRO
646. Putrescine_bm_tx: PUTRESCINE => x_PUTRESCINE
647. QUINATE-5-DEHYDROGENASE-RXN: NAD + QUINATE => NADH + DEHYDROQUINATE + PROTON
648. QUINOLINATE-SYNTHA-RXN: IMINOASPARTATE + DIHYDROXY-ACETONE-PHOSPHATE <=> 2 WATER + Pi + QUINOLINATE
649. QUINOPRIBOTRANS-RXN: PRPP + 2 PROTON + QUINOLINATE => NICOTINATE_NUCLEOTIDE + CARBON-DIOXIDE + PPI
650. R11-RXN: ACET + BUTYRYL-COA <=> BUTYRIC_ACID + ACETYL-COA
651. R165-RXN-(NADP): NADP + CPD-1091 <=> PROTON + NADPH + CPD-389
652. R222-RXN: WATER + NAD + CPD-371 => NADH + 2 PROTON + CPD-195
653. R223-RXN: ATP + CPD-195 + CO-A => CPD-196 + AMP + PPI
654. R23-RXN: THREO-DS-ISO-CITRATE + NAD => OXALO-SUCCINATE + NADH + PROTON
655. R310-RXN: ACRYLONITRILE + WATER <=> ACRYLAMIDE
656. R311-RXN: WATER + ACRYLAMIDE <=> AMMONIUM + ACRYLATE
657. R343-RXN: FMNH2 + 2 CPD-689 => 3 PROTON + 2 CPD-694 + FMN
658. R344-RXN: ATP + CPD-694 <=> P3I + CPD-690
659. R345-RXN: 4 WATER + 4 ATP + 4 GLN + CPD-690 => 4 GLT + CPD-691 + 4 PROTON + 4 Pi + 4 ADP
660. R601-RXN: Menaquinols + FUM => Menaquinones + SUC
661. R621-RXN-(NAD): NADH + 2 NITRIC-OXIDE + 2 OXYGEN-MOLECULE => NAD + 2 NITRATE + PROTON
662. R621-RXN-(NADP): NADPH + 2 NITRIC-OXIDE + 2 OXYGEN-MOLECULE => NADP + 2 NITRATE + PROTON
663. RFFTRANS-RXN: 2-KETOGLUTARATE + TDP-D-FUCOSAMINE <=> GLT + DTDP-DEOH-DEOXY-GLUCOSE
664. RHAMNISOM-RXN: CPD0-1112 <=> CPD-16566
665. RHAMNULPALDOL-RXN: RHAMNULOSE-1P <=> LACTALD + DIHYDROXY-ACETONE-PHOSPHATE
666. RIB5PISOM-RXN: RIBOSE-5P <=> RIBULOSE-5P
667. RIBAZOLEPHOSPHAT-RXN: WATER + ALPHA-RIBAZOLE-5-P => Pi + ALPHA-RIBAZOLE
668. RIBOFLAVIN-SYN-RXN: 2 DIMETHYL-D-RIBITYL-LUMAZINE + PROTON <=> AMINO-RIBOSYLAMINO-1H-3H-PYR-DIONE + RIBOFLAVIN
669. RIBOFLAVINKIN-RXN: RIBOFLAVIN + ATP <=> PROTON + FMN + ADP
670. RIBOFLAVINSYNDEAM-RXN: WATER + PROTON + DIAMINO-OH-PHOSPHORIBOSYLAMINO-PYR <=> AMMONIUM + CPD-602
671. RIBOFLAVINSYNREDUC-RXN: PROTON + NADPH + CPD-602 => NADP + CPD-1086
672. RIBOKIN-RXN: ATP + CPD-10330 <=> CPD-15318 + PROTON + ADP
673. RIBONUCLEOSIDE-DIP-REDUCTII-RXN: Reduced-NrdH-Proteins + CDP => WATER + DCDP + Oxidized-NrdH-Proteins
674. RIBOPHOSPHAT-RXN: WATER + CPD-1086 <=> AMINO-RIBOSYLAMINO-1H-3H-PYR-DIONE + Pi
675. RIBOSYLHOMOCYSTEINASE-RXN: CPD-564 <=> HOMO-CYS + DIHYDROXYPENTANEDIONE
676. RIBOSYLNICOTINAMIDE-KINASE-RXN: ATP + NICOTINAMIDE_RIBOSE <=> PROTON + NICOTINAMIDE_NUCLEOTIDE + ADP
677. RIBULP3EPIM-RXN: RIBULOSE-5P <=> XYLULOSE-5-PHOSPHATE
678. RIBULPEPIM-RXN: L-RIBULOSE-5-P <=> XYLULOSE-5-PHOSPHATE
679. RXN-0: PUTRESCINE + ACETYL-COA => PROTON + CPD-569 + CO-A
680. RXN-10: ATP + O-UREIDOHOMOSERINE + L-ASPARTATE => AMP + CANAVANINOSUCCINATE + PROTON + PPI
681. RXN-10015: DIHYDROXYPENTANEDIONE <=> CPD-10773
682. RXN-10016: DIHYDROXYPENTANEDIONE <=> CPD-10775
683. RXN-10017: WATER + CPD-10773 <=> CPD-10774
684. RXN-10018: WATER + CPD-10775 <=> CPD-10776
685. RXN-10053: METHYL-GLYOXAL + FRUCTOSE-16-DIPHOSPHATE => CPD-10791 + GAP
686. RXN-10639: GLC-1-P <=> CPD-448
687. RXN-10642: 4 PROTON + CPD-11444 => 4 CARBON-DIOXIDE + COPROPORPHYRINOGEN_I
688. RXN-10695: ATP + CPD-730 + CO-A => AMP + CPD-11517 + PPI
689. RXN-10697: CPD-11519 => WATER + CPD-11518
690. RXN-10698: NAD + CPD-11519 => NADH + PROTON + CPD-11520
691. RXN-10699: CPD-11521 + ACETYL-COA => CPD-11520 + CO-A
692. RXN-10700: CPD-11525 + ACETYL-COA => CO-A + CPD-11524
693. RXN-10701: CPD-11529 + ACETYL-COA => CO-A + CPD-11528
694. RXN-10702: CPD-11523 + NAD => NADH + PROTON + CPD-11524
695. RXN-10703: CPD-11527 + NAD => NADH + PROTON + CPD-11528
696. RXN-10704: CPD-11523 => WATER + CPD-11522
697. RXN-10705: CPD-11527 => WATER + CPD-11526
698. RXN-10708: WATER + CPD-11529 => PROTON + CPD-731 + CO-A
699. RXN-10711: CPD-10546 + WATER => PROTON + METOH + INDOLE_ACETATE_AUXIN
700. RXN-10769: WATER + CPD-11641 => GLC + CPD-182
701. RXN-10773: WATER + CELLOBIOSE => 2 GLC
702. RXN-10779: CYS + 5-HYDROXYINDOLE_ACETALDEHYDE <=> WATER + PROTON + CPD-11670
703. RXN-10781: CPD-11671 + NAD => NADH + PROTON + 5-HYDROXYINDOLE_ACETALDEHYDE
704. RXN-10814: 2-KETOGLUTARATE + PHE <=> GLT + PHENYL-PYRUVATE
705. RXN-10819: ATP + PHENYLACETATE + CO-A => AMP + PPI + CPD-207
706. RXN-10851: 2 CPD-11281 + 2 PROTON <=> CPD-11763 + HS
707. RXN-10857: CPD-11770 => GLYCOLALDEHYDE + AMINO-OH-HYDROXYMETHYL-DIHYDROPTERIDINE
708. RXN-10911: NAD + CPD-11878 => NADH + PROTON + DIHYDROXYPHENYLGLYCOLALDEHYDE
709. RXN-10915: NAD + CPD-11497 <=> NADH + PROTON + CPD-11876
710. RXN-10952: WATER + D-MYO-INOSITOL-4-PHOSPHATE => MYO-INOSITOL + Pi
711. RXN-10953: WATER + CPD-6701 => MYO-INOSITOL + Pi
712. RXN-10954: WATER + CPD-6702 => MYO-INOSITOL + Pi
713. RXN-11028: C1 + CPD-11994 <=> CPD-11997 + UMP
714. RXN-11029: UDP-N-ACETYL-D-GLUCOSAMINE + CPD-11997 <=> UDP + PROTON + CPD-11998
715. RXN-11030: 4 WATER + 2 CPD-12260 <=> CPD-11984 + PROTON + CPD-11999 + 4 D-ALANINE
716. RXN-11031: 4 WATER + 2 CPD-12260 <=> CPD-11984 + CPD-12000 + PROTON + 4 D-ALANINE
717. RXN-11039: ETOH + Ubiquinones => ACETALD + Ubiquinols
718. RXN-11065: 2 CPD-12259 => D-ALANINE + CPD-12230
719. RXN-11147: PPI + UDP-D-GALACTURONATE <=> UTP + PROTON + CPD-501
720. RXN-11151: PROTON + NADPH + CPD-15633 => CPD0-1083 + NADP
721. RXN-11152: CPD0-1083 + PROTON <=> CPD-330 + WATER
722. RXN-11209: PROTON + NADPH + THYMINE => DIHYDRO-THYMINE + NADP
723. RXN-11210: WATER + 2 PROTON + 3-UREIDO-ISOBUTYRATE <=> CPD-471 + CARBON-DIOXIDE + AMMONIUM
724. RXN-11211: DIHYDRO-THYMINE + WATER <=> PROTON + 3-UREIDO-ISOBUTYRATE
725. RXN-11213: CH3-MALONATE-S-ALD + WATER + NAD + CO-A => NADH + PROTON + HCO3 + PROPIONYL-COA
726. RXN-11217: WATER + HYDANTOIN => PROTON + N-CARBAMOYLGLYCINE
727. RXN-11244: CPD-12199 => WATER + P-COUMAROYL-COA
728. RXN-11245: CPD-12199 + NAD => NADH + PROTON + CPD-10600
729. RXN-11246: CPD-201 + ACETYL-COA => CPD-10600 + CO-A
730. RXN-11291: 2 CPD-12297 => PROTON + CPD-12259 + UNDECAPRENYL-DIPHOSPHATE
731. RXN-11301: 2 CPD-11998 <=> CPD-11984 + PROTON + CPD-12260
732. RXN-11302: 2 CPD-12231 => CPD-12261 + D-ALANINE
733. RXN-11346: UDP-N-ACETYL-D-GLUCOSAMINE + CPD-12303 => UDP + CPD-12304 + PROTON
734. RXN-11347: CPD-9646 + CPD-12258 => UMP + CPD-12303
735. RXN-11348: 2 CPD-12307 => PROTON + CPD-12308 + UNDECAPRENYL-DIPHOSPHATE
736. RXN-11350: 2 CPD-12295 => CPD-12310 + PROTON + UNDECAPRENYL-DIPHOSPHATE
737. RXN-11351: 2 CPD-12310 + PROTON => CPD-12311 + D-ALANINE
738. RXN-11409: GTP + CPD-12377 <=> PROTON + CPD-12366
739. RXN-11410: DGTP + CPD-12377 <=> CPD0-1905 + PROTON
740. RXN-11470: CHOLANATE2 + PROTON + NADPH => NADP + CPD-12450
741. RXN-11471: CHOLATE + NAD <=> CPD-12452 + NADH + PROTON
742. RXN-11472: CPD-12452 + NADH + PROTON <=> NAD + CPD-12451
743. RXN-11489: 2 NITRIC-OXIDE <=> OXYGEN-MOLECULE + NITROGEN-MOLECULE
744. RXN-11496: PYRUVATE + WATER + Ubiquinones => CARBON-DIOXIDE + ACET + Ubiquinols
745. RXN-11501: WATER + CPD-170 => CPD-1099 + ALPHA-D-GALACTOSE
746. RXN-11662: NAD + S-3-HYDROXYBUTANOYL-COA <=> ACETOACETYL-COA + NADH + PROTON
747. RXN-11667: S-3-HYDROXYBUTANOYL-COA => WATER + CROTONYL-COA
748. RXN-11715: Pi + CPD-12676 => ADENINE + CPD-12677
749. RXN-11737: 2-KETOGLUTARATE + L-CYSTEATE => GLT + CPD-380
750. RXN-11743: Pi + CPD-5923 => CPD-12706 + ADENINE
751. RXN-11746: WATER + CPD-12708 + NAD => CPD-12709 + NADH + 2 PROTON
752. RXN-11811: PROTON + AMMONIA <=> AMMONIUM
753. RXN-11832: ATP + CMP <=> CDP + ADP
754. RXN-11902: 2 WATER + 2 ATP + MONO-VINYL-PROTOCHLOROPHYLLIDE-A + Reduced-ferredoxins => Oxidized-ferredoxins + 2 Pi + CHLOROPHYLLIDE-A + 2 ADP
755. RXN-12000: NADP + WATER + CPD-12936 => 2 PROTON + NADPH + CPD-12937
756. RXN-12002: ATP + UMP <=> UDP + ADP
757. RXN-12076: Cytochromes-C552-Ox + Reduced-Rusticyanins <=> Cytochromes-C552-Red + Oxidized-Rusticyanins
758. RXN-12130: 2 PROTON + 2 Cytochromes-C-Reduced + NITROUS-OXIDE => 2 Cytochromes-C-Oxidized + WATER + NITROGEN-MOLECULE
759. RXN-12165: NADP + WATER + LACTALD => 2 PROTON + NADPH + L-LACTATE
760. RXN-12193: ALPHA-MALTOSE => ALPHA-GLUCOSE + Starch
761. RXN-12195: WATER + CTP => PROTON + Pi + CDP
762. RXN-12196: WATER + UTP => UDP + PROTON + Pi
763. RXN-12197: UDP + WATER => PROTON + Pi + UMP
764. RXN-12198: WATER + CDP => PROTON + Pi + CMP
765. RXN-12252: WATER + CPD-13174 => CPD-13172 + PROTON + CPD-173
766. RXN-12303-(NAD): NADH + PROTON + PLASTOQUINONE <=> NAD + Plastoquinols
767. RXN-12303-(NADP): PROTON + PLASTOQUINONE + NADPH <=> NADP + Plastoquinols
768. RXN-12352: 2 Ubiquinols + OXYGEN-MOLECULE => 2 WATER + 2 Ubiquinones
769. RXN-12391: GLC + 2 Starch => MALTOTRIOSE
770. RXN-12398: WATER + CPD-13376 => GALACTOSE + CPD-13375
771. RXN-12399: WATER + CPD-13377 => GALACTOSE + CPD-13375
772. RXN-12400: CPD-13378 + 2 WATER => 2 GALACTOSE + CPD-13375
773. RXN-12402: CPD0-1202 + WATER => GLC + XYLOSE
774. RXN-12430: CPD-8158 + WATER => CPD-8347 + PALMITATE + PROTON
775. RXN-12440: ASCORBATE + HYDROGEN-PEROXIDE + PROTON => L-DEHYDRO-ASCORBATE + 2 WATER
776. RXN-12444: 2 PROTON + NADPH + FMN => NADP + FMNH2
777. RXN-12490: NAD + CPD0-2244 => NADH + PROTON + CPD0-2123
778. RXN-12539: CPD-479 + CPD-12377 <=> CPD-7671 + 2 CARBON-DIOXIDE + ETHYLENE-CMPD
779. RXN-12540: HYDROGEN-PEROXIDE + FE+2 <=> OH + CPD-12377 + FE+3
780. RXN-12541: 2 FE+2 + 2 OXYGEN-MOLECULE <=> 2 FE+3 + 2 SUPER-OXIDE
781. RXN-12561: PROPIONYL-COA + ACETYL-COA => CPD-13534 + CO-A
782. RXN-12565: BUTYRYL-COA + ACETYL-COA => K-HEXANOYL-COA + CO-A
783. RXN-12570: NAD + OH-HEXANOYL-COA => K-HEXANOYL-COA + NADH + PROTON
784. RXN-12583: PYRUVATE + THIAMINE-PYROPHOSPHATE + PROTON => 2-ALPHA-HYDROXYETHYL-THPP + CARBON-DIOXIDE
785. RXN-12609: CPD-13575 <=> CPD-13576
786. RXN-12610: 2 PROTON + AMINO-HYDROXYMETHYL-METHYLPYRIMIDINE-PP + CPD-13576 <=> CARBON-DIOXIDE + PPI + THIAMINE-P
787. RXN-12611: 2 PROTON + AMINO-HYDROXYMETHYL-METHYLPYRIMIDINE-PP + CPD-13575 <=> CARBON-DIOXIDE + PPI + THIAMINE-P
788. RXN-12614: HYDROGEN-PEROXIDE + PROTON + CPD-12279 => GLY + OXYGEN-MOLECULE
789. RXN-12643: 2 Reduced-Pseudoazurins + 2 PROTON + 2 NITRIC-OXIDE => WATER + NITROUS-OXIDE + 2 Oxidized-Pseudoazurins
790. RXN-12691: NADH + PROTON + CPD-13704 + OXYGEN-MOLECULE => WATER + NAD + CPD-13680
791. RXN-12705: NAD + CPD-13694 => NADH + PROTON + CPD-13695
792. RXN-12710: CPD-13700 + ACETYL-COA => CPD-13699 + CO-A
793. RXN-12715: CPD-13680 <=> CPD-13708
794. RXN-12717: CPD-13708 + FMNH2 + OXYGEN-MOLECULE => WATER + PROTON + CPD-13709 + FMN
795. RXN-12718: WATER + 3-HYDROXY-5917-TRIOXO-45910-DISECOA <=> PROTON + CPD-13711 + CPD-13712
796. RXN-12720: ATP + 2 PROTON + SELENATE <=> CPD-13713 + PPI
797. RXN-12721: CPD-13713 + 2 GLUTATHIONE => AMP + OXIDIZED-GLUTATHIONE + 3 PROTON + SELENITE
798. RXN-12726: CPD-678 + ACETYLSERINE => ACET + PROTON + L-SELENOCYSTEINE
799. RXN-12729: CPD-13717 + WATER => PYRUVATE + SELENOHOMOCYSTEINE + AMMONIUM
800. RXN-12730: SELENOHOMOCYSTEINE + CPD-1302 => CPD-1301 + SELENOMETHIONINE
801. RXN-12734: WATER + CPD-13712 <=> CPD-13722
802. RXN-12735: CPD-13722 <=> PYRUVATE + CPD-665
803. RXN-12736: NAD + CPD-665 + CO-A <=> NADH + PROTON + PROPIONYL-COA
804. RXN-12746: ATP + CPD-13711 + CO-A => AMP + CPD-13754 + PPI
805. RXN-12747: CPD-13754 + PROTON + NADPH => NADP + CPD-13755
806. RXN-12749: WATER + CPD-13756 => CPD-13757
807. RXN-12750: NAD + CPD-13757 <=> NADH + PROTON + CPD-13758
808. RXN-12751: WATER + CPD-13758 => PROTON + CPD-13759 + ACETYL-COA
809. RXN-12753: WATER + NADH <=> CPD-653
810. RXN-12754: WATER + NADH <=> CPD0-2472
811. RXN-12861: CPD-13907 <=> PROTON + CPD-334
812. RXN-12862: L-DEHYDRO-ASCORBATE + WATER <=> CPD-13907
813. RXN-12864: 2 PROTON + 4 GLUTATHIONE + SELENITE <=> OXIDIZED-GLUTATHIONE + 3 WATER + CPD-13908
814. RXN-12865: CPD-13908 + PROTON + NADPH <=> NADP + GLUTATHIONE + CPD-13909
815. RXN-12867: PROTON + NADPH + CPD-13909 <=> NADP + CPD-678 + GLUTATHIONE
816. RXN-12869: 2 L-DEHYDRO-ASCORBATE + OXYGEN-MOLECULE <=> 2 PROTON + 2 CPD-13914
817. RXN-12870: CPD-334 <=> CPD-13913
818. RXN-12871: WATER + CPD-13913 <=> PROTON + CPD-13912
819. RXN-12872: CPD-13914 <=> CPD-13910
820. RXN-12876: 2 Cytochromes-C-Oxidized + ASCORBATE <=> L-DEHYDRO-ASCORBATE + PROTON + 2 Cytochromes-C-Reduced
821. RXN-12978: 5Z8Z11Z14Z17Z-EICOSAPENTAENOATE + ATP + CO-A => AMP + PPI + CPD-14018
822. RXN-12994-(NAD): CPD-14422 + NADH + PROTON => NAD + CPD-14419
823. RXN-12994-(NADP): CPD-14422 + PROTON + NADPH => NADP + CPD-14419
824. RXN-13158: NAD + 2-D-THREO-HYDROXY-3-CARBOXY-ISOCAPROATE => CARBON-DIOXIDE + NADH + 2K-4CH3-PENTANOATE
825. RXN-13163: 2-D-THREO-HYDROXY-3-CARBOXY-ISOCAPROATE <=> 3-CARBOXY-3-HYDROXY-ISOCAPROATE
826. RXN-13179: NAD + 4-PHOSPHONOOXY-THREONINE => 1-AMINO-PROPAN-2-ONE-3-PHOSPHATE + CARBON-DIOXIDE + NADH
827. RXN-13198: NAD + PROPANOL => NADH + PROTON + CPD-665
828. RXN-13202: 2 ATP + HCO3 + AMMONIUM => 2 PROTON + Pi + CARBAMOYL-P + 2 ADP
829. RXN-13290: CPD-14268 + ATP + CO-A => AMP + PPI + CPD-14269
830. RXN-13313: WATER + CPDQT-520 => Pi + CPD-2183
831. RXN-13329: WATER + PROTON + CPD-12279 <=> AMMONIUM + GLYOX
832. RXN-13403: UROPORPHYRINOGEN-III + 2 S-ADENOSYLMETHIONINE => DIHYDROSIROHYDROCHLORIN + PROTON + 2 ADENOSYL-HOMO-CYS
833. RXN-13418: CPD-3745 + FMNH2 + OXYGEN-MOLECULE => WATER + 2 PROTON + GLYCOLALDEHYDE + SO3 + FMN
834. RXN-13430: WATER + CPD-14018 => 5Z8Z11Z14Z17Z-EICOSAPENTAENOATE + PROTON + CO-A
835. RXN-13435: WATER + CPD-14407 => PROTON + CPD-8120 + CO-A
836. RXN-13443-(NAD): CPD-14423 + NADH + PROTON <=> CPD-14424 + NAD
837. RXN-13443-(NADP): CPD-14423 + PROTON + NADPH <=> CPD-14424 + NADP
838. RXN-13482: L-ORNITHINE + CARBAMOYL-P => PROTON + Pi + L-CITRULLINE
839. RXN-13548: WATER + D-GALACTOSAMINE-6-PHOSPHATE <=> TAGATOSE-6-PHOSPHATE + AMMONIUM
840. RXN-13600: WATER + CPD-1103 => GLC + HCN + 4-HYDROXYBENZALDEHYDE
841. RXN-13602: CPD-14594 + WATER => LINAMARIN + GLC
842. RXN-13603: WATER + CPD-14596 => GLC + CPD-10277
843. RXN-13614: ATP + CO-A + CPD-3617 => AMP + PPI + CPD-10267
844. RXN-13616: WATER + T2-DECENOYL-COA => CPD0-2244
845. RXN-13617: CPD-196 + ACETYL-COA => CPD0-2123 + CO-A
846. RXN-13673: CPD-10806 + GLUTATHIONE => CPD-14704
847. RXN-13805: CPD-14772 + GLYCEROL-3P => CPD-14828 + CO-A
848. RXN-13909: 10-FORMYL-THF + NAD => NADH + PROTON + CPD-14932
849. RXN-14014: PROTON + NADPH + CPD-14443 => NADP + WATER + DELTA1-PIPERIDEINE-2-6-DICARBOXYLATE
850. RXN-14025: WATER + UMP => Pi + URIDINE
851. RXN-14026: WATER + CMP => Pi + CYTIDINE
852. RXN-1404: 2 WATER + INDOLEYL-CPD => AMMONIUM + INDOLE_ACETATE_AUXIN
853. RXN-14047: CIT <=> THREO-DS-ISO-CITRATE
854. RXN-14056: CPD-12177 <=> CH3-MALONATE-S-ALD
855. RXN-14063: ADENOSYLCOBINAMIDE + GTP => GDP + PROTON + ADENOSYLCOBINAMIDE-P
856. RXN-14064: WATER + CPD-3709 => PROTON + CPD-3708
857. RXN-14073: WATER + GLYCEROPHOSPHOGLYCEROL => PROTON + GLYCEROL + GLYCEROL-3P
858. RXN-14074: GDP + ADP => AMP + GTP
859. RXN-14090: WATER + CPD-3711 <=> Pi + CYTIDINE
860. RXN-14091: WATER + CPD-3725 => CPD-3724 + PROTON
861. RXN-14112: WATER + CPD-3713 => PROTON + CPD-3711
862. RXN-14113: WATER + CPD-3707 => PROTON + CPD-3706
863. RXN-14115: WATER + CPD-3724 <=> Pi + URIDINE
864. RXN-14116: L-GLUTAMATE_GAMMA-SEMIALDEHYDE + WATER + NAD => GLT + NADH + 2 PROTON
865. RXN-14117: PYRUVATE + GTP => GDP + PROTON + PHOSPHO-ENOL-PYRUVATE
866. RXN-14118: WATER + PROTON + CTP => UTP + AMMONIUM
867. RXN-14120: ATP + IDP => ITP + ADP
868. RXN-14124: WATER + CPD-3708 <=> GUANOSINE + Pi
869. RXN-14126: WATER + CPD-3706 <=> Pi + ADENOSINE
870. RXN-14129: CPD-15121 + WATER + PROTON => CPD0-1327 + AMMONIUM
871. RXN-14135: CPD-15124 => PROTON + CIS-CIS-MUCONATE
872. RXN-14136: WATER + CPD0-2030 => PROTON + SER + GLYCEROL-3P
873. RXN-14139: WATER + UTP => PROTON + UMP + PPI
874. RXN-14140: WATER + GTP => PROTON + PPI + GMP
875. RXN-14147: 2-KETOGLUTARATE + MET <=> GLT + CPD-479
876. RXN-14160: L-1-GLYCEROPHOSPHORYLETHANOL-AMINE + WATER => PROTON + ETHANOL-AMINE + GLYCEROL-3P
877. RXN-14175: L-PANTOATE + ATP + B-ALANINE => PROTON + Pi + PANTOTHENATE + ADP
878. RXN-14179: WATER + SCOPOLIN => GLC + SCOPOLETIN
879. RXN-14188: WATER + 5-HYDROXY-CTP <=> CPD-15158 + PROTON + PPI
880. RXN-14189: HYDROGEN-PEROXIDE + METOH => 2 WATER + FORMALDEHYDE
881. RXN-14192: PROTON + DADP + PHOSPHO-ENOL-PYRUVATE => PYRUVATE + DATP
882. RXN-14197: WATER + CPD0-2018 + PROTON => AMMONIUM + THYMINE
883. RXN-14207: PYRUVATE + DGTP => PROTON + DGDP + PHOSPHO-ENOL-PYRUVATE
884. RXN-14223: ATP + 2-DEOXYRIBOSE => PROTON + DEOXY-RIBOSE-5P + ADP
885. RXN-14227: NICOTINATE_NUCLEOTIDE + WATER => CPD-8259 + Pi
886. RXN-14228: CPD0-2231 + ATP => DITP + ADP
887. RXN-14240: CPD-12724 + HYDROGEN-PEROXIDE => CPD-15172 + 2 WATER
888. RXN-14249: NAD + THR => CARBON-DIOXIDE + NADH + AMINO-ACETONE
889. RXN-14260: GLC + MALTOPENTAOSE => MALTOTETRAOSE + ALPHA-MALTOSE
890. RXN-14261: GLC + MALTOHEXAOSE => ALPHA-MALTOSE + MALTOPENTAOSE
891. RXN-14263: WATER + ESTRONE-SULFATE => ESTRONE + PROTON + SULFATE
892. RXN-14264: FAD + PROTON + ISOVALERYL-COA => FADH2 + 3-METHYL-CROTONYL-COA
893. RXN-14266: 3-HYDROXY-ISOVALERYL-COA => CPD-1083 + WATER
894. RXN-14267: WATER + CPD-15184 => L-ALPHA-ALANINE + NACMUR
895. RXN-14268: LAUROYLCOA-CPD + ACETYL-COA => CPD-10284 + COA-GROUP
896. RXN-14270: PPI + AICAR => PRPP + CPD-3762
897. RXN-14274: CPD-10267 + ACETYL-COA => CPD0-2105 + CO-A
898. RXN-14275: NAD + CPD0-2224 => NADH + PROTON + CPD0-2106
899. RXN-14276: WATER + CPD0-2108 => CPD0-2224
900. RXN-14277: HEXANOYL-COA + ACETYL-COA => CO-A + CPD0-2106
901. RXN-14281: WATER + MALTOPENTAOSE => ALPHA-GLUCOSE + MALTOTETRAOSE
902. RXN-14282: WATER + MALTOHEXAOSE => ALPHA-GLUCOSE + MALTOPENTAOSE
903. RXN-14283: WATER + CPD0-1133 => ALPHA-GLUCOSE + MALTOHEXAOSE
904. RXN-14284: Pi + MALTOPENTAOSE => GLC-1-P + MALTOTETRAOSE
905. RXN-14285: Pi + MALTOHEXAOSE => GLC-1-P + MALTOPENTAOSE
906. RXN-14286: Pi + CPD0-1133 => GLC-1-P + MALTOHEXAOSE
907. RXN-14290: CPD-12377 + DATP => PROTON + CPD-13851
908. RXN-14325: UTP + ATP + AMMONIUM => 2 PROTON + Pi + CTP + ADP
909. RXN-14349: WATER + ALPHA-MALTOSE => GLC + ALPHA-GLUCOSE
910. RXN-14350: WATER + ALPHA-MALTOSE => 2 GLC
911. RXN-14362: D-TAGATURONATE <=> FRUCTURONATE
912. RXN-14394: CPD-7221 + ACETYL-COA => CPD-15244 + CO-A
913. RXN-14396: HYDROXYMETHYLBILANE <=> WATER + CPD-11444
914. RXN-14471: WATER + PROTON + PYRROLINE-HYDROXY-CARBOXYLATE <=> L-4-HYDROXYGLUTAMATE_SEMIALDEHYDE
915. RXN-14477: WATER + ENTEROBACTIN => PROTON + CPD0-2483
916. RXN-14478: WATER + CPD0-2483 => CPD-15358 + N-23-DIHYDROXYBENZOYL-L-SERINE + PROTON

This is MODEL2507240001 (BioModels MODEL2507240001). (part 4 of 5)